Organism: Rickettsia prowazekii (strain Madrid E)

Member: Flavin-dependent thymidylate synthase, gene thyX (RP301), UniProt Q9ZDM6, EC 2.1.1.148
  dUMP + (6R)-5,10-methylene-5,6,7,8-tetrahydrofolate + NADPH + H(+) = dTMP + (6S)-5,6,7,8-tetrahydrofolate + NADP(+) [RHEA:29043]
  Cofactors: FAD
  Function: Catalyzes the reductive methylation of 2'-deoxyuridine-5'-monophosphate (dUMP) to 2'-deoxythymidine-5'-monophosphate (dTMP) while utilizing 5,10-methylenetetrahydrofolate (mTHF) as the methyl donor, and NADPH and FADH(2) as the reductant.
  Evidence for the pathway: by sequence model

Pathway: dTTP biosynthesis (pyrimidine metabolism) in Rickettsia prowazekii (strain Madrid E).
